Fructose
KEGG drug group DG00242

[Members]
C01496  Fructose
D00114  Fructose (JP18/USP)  <JP>

[Comment]
ATC code: V06DC02
